Pentose and glucuronate interconversion in Nostoc punctiforme (strain ATCC 29133 / PCC 73102)

Class: Carbohydrate metabolism

Member: Uronate isomerase, gene uxaC (Npun_F5333), UniProt Q9KHA1, EC 5.3.1.12
  D-glucuronate = D-fructuronate [RHEA:13049]
  aldehydo-D-galacturonate = keto-D-tagaturonate [RHEA:27702]
  Evidence for the pathway: by sequence model
